SynGO synapse annotation of Arf1
GO-CAM causal activity model. Organism: Rattus norvegicus.
Rationale: Fig1E shows subcellular fractionation indicating Arf1 and PICK1 in synaptosomes and PSD fractions I and II, while synaptotagmin is abscent. The authors describe ARF1 and PICK1 are "loosly associated" with the PSD. p295 25/10/2017 Pim - A complex of ARF1/PICK1/AMPAR can be immunoprecipitated from neuronal extracts.. Experimental description: Referred M&M "Synaptosomes and PSD fractions were prepared from rat brains", and all other work is also don in rat tissue.
Gene products: Arf1

Annotated activities:
1. activity of Arf1 [PMID 23889934]
   occurs in: postsynaptic density (part of hippocampal formation) [PMID 23889934]